Organism: Desulfosudis oleivorans (strain DSM 6200 / JCM 39069 / Hxd3) (Desulfococcus oleovorans)

Member: Formate--tetrahydrofolate ligase, gene fhs (Dole_3059), UniProt A8ZZJ0, EC 6.3.4.3
  (6S)-5,6,7,8-tetrahydrofolate + formate + ATP = (6R)-10-formyltetrahydrofolate + ADP + phosphate [RHEA:20221]
  Evidence for the pathway: by sequence model
Member: Bifunctional protein FolD, gene folD (Dole_2033), UniProt A8ZTQ4, EC 1.5.1.5, 3.5.4.9
  (6R)-5,10-methylene-5,6,7,8-tetrahydrofolate + NADP(+) = (6R)-5,10-methenyltetrahydrofolate + NADPH [RHEA:22812]
  (6R)-5,10-methenyltetrahydrofolate + H2O = (6R)-10-formyltetrahydrofolate + H(+) [RHEA:23700]
  Function: Catalyzes the oxidation of 5,10-methylenetetrahydrofolate to 5,10-methenyltetrahydrofolate and then the hydrolysis of 5,10-methenyltetrahydrofolate to 10-formyltetrahydrofolate.
  Evidence for the pathway: by sequence model
Member: Serine hydroxymethyltransferase, gene glyA (Dole_2082), UniProt A8ZTV3, EC 2.1.2.1
  (6R)-5,10-methylene-5,6,7,8-tetrahydrofolate + glycine + H2O = (6S)-5,6,7,8-tetrahydrofolate + L-serine [RHEA:15481]
  Cofactors: pyridoxal 5'-phosphate
  Location: Cytoplasm
  Evidence for the pathway: by sequence model

Pathway: tetrahydrofolate interconversion (one-carbon metabolism) in Desulfosudis oleivorans (strain DSM 6200 / JCM 39069 / Hxd3) (Desulfococcus oleovorans).
